The Malonate:Na+ Symporter (MSS) Family (TC 2.A.70)

Transporter Classification Database family. Class 2: Electrochemical Potential-driven Transporters; subclass 2.A: Porters (uniporters, symporters, antiporters). Superfamily: CPA Superfamily. 2 transport systems.

2.A.70.1.1  The malonate:Na+ symporter, MadLM (MadL, 129aas, 3TMSs; MadM, 255aas, 6TMSs) Bacteria MadLM of Malonomonas rubra
Substrates: sodium(1+), malonate ester
Proteins: O06931 - MadL - Malonomonas rubra - 3 TMS; O06932 - MadM - Malonomonas rubra - 8 TMS
PMIDs: 9128730
Pfam: PF03817, PF03818

2.A.70.1.2  The malonate uptake porter, MdcLM (Chohnan et al., 1999)BacteriaMdcLM of Pseudomonas putida: MdcL (163aas; 4TMSs; Q9Z446) MdcM (254aas; 8TMSs; Q9Z445)
Substrates: malonate ester
Proteins: Q9Z445 - MdcM - Pseudomonas putida - 8 TMS - Cell outer membrane / Multi-pass membrane protein; Q9Z446 - MdcL - Pseudomonas putida - 4 TMS
PMIDs: 10339824
Pfam: PF03817, PF03818